Curated chemical-gene interactions, Comparative Toxicogenomics Database
Organism: organism not stated

Interactions in context:
- the compound binds to and affects the activity of NR1H3 protein (PMID 11290837)

Compound: 24,25-epoxycholesterol (MeSH C028358)
